MNXR116129: phosphatidylcholine 12-monooxygenase

Reaction: a 1-acyl-2-[(R)-12-hydroxyoleoyl]-sn-glycero-3-phosphocholine (MNXM3778) + 2 an oxidized b-type cytochrome (MNXM726594) + H2O (WATER) = 2 a reduced b-type cytochrome (MNXM726611) + a 1-acyl-2-(9Z)-octadecenoyl-sn-glycero-3-phosphocholine (MNXM732551) + O2 (MNXM735438)
Not balanced or not checked.
Compounds:
- a 1-acyl-2-[(R)-12-hydroxyoleoyl]-sn-glycero-3-phosphocholine (MNXM3778; chebi:86048), C27H51NO9P*, charge 0, SMILES [*]C(=O)OC[C@H](COP(=O)([O-])OCC[N+](C)(C)C)OC(=O)CCCCCCC/C=C\C[C@H](O)CCCCCC
- an oxidized b-type cytochrome (MNXM726594; metacycM:Cytochromes-B-Oxidized), C34H30FeN4O4*, charge -1, SMILES [*][Fe-]123N4C5=CC6=[N+]1C(=CC1=C(C=C)C(C)=C(C=C7C(C)=C(CCC(=O)[O-])C(=[N+]72)C=C4C(CCC(=O)[O-])=C5C)N13)C(C)=C6C=C
- H2O (WATER; mnx:WATER), H2O, charge 0, SMILES [H]O[H]
- a reduced b-type cytochrome (MNXM726611; metacycM:Cytochromes-B-Reduced), C34H30FeN4O4*, charge -2, SMILES [*][Fe-2]123N4C5=CC6=[N+]1C(=CC1=C(C=C)C(C)=C(C=C7C(C)=C(CCC(=O)[O-])C(=[N+]72)C=C4C(CCC(=O)[O-])=C5C)N13)C(C)=C6C=C
- a 1-acyl-2-(9Z)-octadecenoyl-sn-glycero-3-phosphocholine (MNXM732551; chebi:58293), C27H51NO8P*, charge 0, SMILES [*]C(=O)OC[C@H](COP(=O)([O-])OCC[N+](C)(C)C)OC(=O)CCCCCCC/C=C\CCCCCCCC
- O2 (MNXM735438; chebi:15379), O2, charge 0, SMILES O=O
EC numbers: 1.14.18.4 (phosphatidylcholine 12-monooxygenase)

The same reaction in each source database:
- MetaCyc PHOSPHATIDYLCHOLINE-12-MONOOXYGENASE-RXN: a 1-acyl-2-oleoyl-sn-glycero-3-phosphocholine + dioxygen + 2 a ferrocytochrome b5 + 2 H+ => a 1-acyl-2-ricinoleoyl-sn-glycero-3-phosphocholine + H2O + 2 a ferricytochrome b5
